GluN2C
Class: ligand-gated ion channel
Family: Ionotropic glutamate receptors
Genes: human GRIN2C; mouse Grin2c; rat Grin2c

Ligands:
Endogenous: D-aspartic acid (agonist, non-selective; human; GluN2D > GluN2C = GluN2B > GluN2A)
Endogenous: D-serine (agonist, non-selective; human; GluN2D > GluN2C > GluN2B > GluN2A)
Endogenous: L-aspartic acid (agonist, non-selective; human; GluN2D = GluN2B > GluN2C = GluN2A)
Endogenous: glycine (agonist, non-selective; human; GluN2D > GluN2C > GluN2B > GluN2A)
Approved drug: memantine (antagonist; pKi 6.2; rat; PMID 10229619)
Approved drug: amantadine (channel blocker, non-selective; pIC50 4.7; human; GluN2C = GluN2D ≥ GluN2B ≥ GluN2A; PMID 17303642)
Approved drug: dextromethorphan (channel blocker; pIC50 6.3; human; PMID 17303642)
Approved drug: ketamine (channel blocker, non-selective; pIC50 6.2; human; PMID 17303642)
Approved drug: levorphanol (channel blocker; pIC50 6.2; human; PMID 17303642)
(RS)-(tetrazol-5-yl)glycine (agonist, full agonist, non-selective; human; GluN2D > GluN2C = GluN2B > GluN2A)
NMDA (agonist, full agonist, non-selective; human; GluN2D > GluN2C > GluN2B > GluN2A)
[3H]glycine (agonist, non-selective; human)
homoquinolinic acid (agonist, full agonist, non-selective; human; GluN2B ≥ GluN2A ≥ GluN2D > GluN2C; partial agonist at GluN2A and GluN2C)
DQP-1105 (allosteric modulator, negative; pIC50 8.1; rat; PMID 21807990)
5,7-dichlorokynurenic acid (antagonist, selective; human)
CGP37849 (antagonist, selective; human)
GV196771A (antagonist, selective; human)
L689560 (antagonist, selective; human)
L701324 (antagonist, selective; human)
LY233053 (antagonist, selective; human)
UBP141 (antagonist, selective; human; GluN2D ≥ GluN2C > GluN2A ≥ GluN2B; PMID 15801853)
[3H]CGP39653 (antagonist, non-selective; human)
[3H]CGP61594 (antagonist, non-selective; human; [3H]CGP61594 is a photoaffinity ligand)
[3H]CGS19755 (antagonist, non-selective; human)
[3H]CPP (antagonist, non-selective; human)
[3H]L689560 (antagonist, non-selective; human)
[3H]MDL105519 (antagonist, non-selective; human)
conantokin-G (antagonist, selective; human; GluN2B > GluN2D = GluN2C = GluN2A)
d-AP5 (antagonist, selective; human)
d-CCPene (antagonist, selective; human; GluN2A = GluN2B > GluN2C = GluN2D)
selfotel (antagonist, selective; human)
Mg2+ (channel blocker, non-selective; human; GluN2A = GluN2B > GluN2C = GluN2D)
N1-dansyl-spermine (channel blocker, non-selective; human; GluN2A = GluN2B >> GluN2C = GluN2D)
[3H]dizocilpine (channel blocker, non-selective; human)
dextrorphan (channel blocker; pIC50 6.9; human; PMID 17303642)
dizocilpine (channel blocker, non-selective; human)
phencyclidine (channel blocker, non-selective; pIC50 7.1; human; PMID 17303642)